CTP biosynthesis via de novo pathway in Brucella ovis (strain ATCC 25840 / 63/290 / NCTC 10512)

Class: Pyrimidine metabolism

Sub-pathway: CTP from UDP
Step 2 of 2: CTP synthase, gene pyrG (BOV_1094), UniProt A5VQQ9, EC 6.3.4.2
  UTP + L-glutamine + ATP + H2O = CTP + L-glutamate + ADP + phosphate + 2 H(+) [RHEA:26426]
  L-glutamine + H2O = L-glutamate + NH4(+) [RHEA:15889]
  UTP + NH4(+) + ATP = CTP + ADP + phosphate + 2 H(+) [RHEA:16597]
  Regulation: Allosterically activated by GTP, when glutamine is the substrate; GTP has no effect on the reaction when ammonia is the substrate. The allosteric effector GTP functions by stabilizing the protein conformation that binds the tetrahedral intermediate(s) formed during glutamine hydrolysis. Inhibited by the product CTP, via allosteric rather than competitive inhibition.
  Evidence for the pathway: by sequence model
